heterotrimeric G-protein GTPase
Rhea reaction RHEA:19669 (part 4 of 11)

Enzyme classification: EC 3.6.5.1, heterotrimeric G-protein GTPase; EC 3.6.5.n1, elongation factor 4; EC 3.6.5.2, small monomeric GTPase; EC 3.6.5.3, protein-synthesizing GTPase; EC 3.6.5.4, signal-recognition-particle GTPase; EC 3.6.5.5, dynamin GTPase; EC 3.6.5.6, tubulin GTPase
Equation: GTP + H2O = GDP + phosphate + H(+)
Participants:
- GTP [GTP(4−)]: CHEBI:37565; formula C10H12N5O14P3, charge -4; SMILES Nc1nc2c(ncn2[C@@H]2O[C@H](COP(=O)([O-])OP(=O)([O-])OP(=O)([O-])[O-])[C@@H](O)[C@H]2O)c(=O)[nH]1
- H2O [water]: CHEBI:15377; formula H2O, charge 0; SMILES O
- GDP [GDP(3−)]: CHEBI:58189; formula C10H12N5O11P2, charge -3; SMILES Nc1nc2c(ncn2[C@@H]2O[C@H](COP(=O)([O-])OP(=O)([O-])[O-])[C@@H](O)[C@H]2O)c(=O)[nH]1
- phosphate [hydrogenphosphate]: CHEBI:43474; formula HO4P, charge -2; SMILES O=P([O-])([O-])O
- H(+) [hydron]: CHEBI:15378; formula H, charge 1; SMILES [H+]
Reaction SMILES (left to right): NC1=NC2=C(N=CN2[C@@H]2O[C@H](COP(=O)([O-])OP(=O)([O-])OP(=O)([O-])[O-])[C@@H](O)[C@H]2O)C(=O)N1.[H]O[H]>>NC1=NC2=C(N=CN2[C@@H]2O[C@H](COP(=O)([O-])OP(=O)([O-])[O-])[C@@H](O)[C@H]2O)C(=O)N1.O=P([O-])([O-])O.[H+]
Status: approved, chemically balanced.
Gene Ontology function: GO:0003924 GTPase activity
Cross-references: Reactome R-HSA-8851494.6; EcoCyc RXN0-5462; MetaCyc RXN0-5462; KEGG R00335
Comment: RHEA:19669 part of RHEA:64904 RHEA:19669 part of RHEA:83279
Specific form of: a ribonucleoside 5'-triphosphate + H2O = a ribonucleoside 5'-diphosphate + phosphate + H(+) (RHEA:23680)

- Salmonella typhimurium (strain LT2 / SGSC1412 / ATCC 700720): bipA, Large ribosomal subunit assembly factor BipA (H9L427; experimental; PMID:18621905, PMID:19803466); tufA, Elongation factor Tu (P0A1H5; physiological direction left-to-right; by sequence model); lepA, Elongation factor 4 (P0A1W4; by sequence model)
- Schizosaccharomyces pombe (strain 972 / ATCC 24843) (Fission yeast): guf1, Translation factor guf1, mitochondrial (O13869; by sequence model); rho3, GTP-binding protein rho3 (O13928; physiological direction left-to-right; by similarity); fet5, GPN-loop GTPase 3 (O14443; physiological direction left-to-right; by similarity); SPBC119.15, GPN-loop GTPase 1 (O42906; physiological direction left-to-right; by similarity); zng1, Zinc-regulated GTPase metalloprotein activator 1 (O74310; physiological direction left-to-right; by similarity); gtr2, GTP-binding protein gtr2 (O74544; physiological direction left-to-right; by similarity); sup35, Eukaryotic peptide chain release factor GTP-binding subunit (O74718; physiological direction left-to-right; experimental; PMID:19417105); hbs1, Elongation factor 1 alpha-like protein (O74774; physiological direction left-to-right; by similarity); gtr1, GTP-binding protein gtr1 (O74824; physiological direction left-to-right; by similarity); ria1, Ribosome assembly protein 1 (O74945); rhb1, GTP-binding protein rhb1 (O94363; physiological direction left-to-right; by similarity); bms1, Ribosome biogenesis protein bms1 (O94653; physiological direction left-to-right; by similarity); nda2, Tubulin alpha-1 chain (P04688; physiological direction left-to-right; by similarity); tub1, Tubulin alpha-2 chain (P04689; physiological direction left-to-right; by similarity); ras1, Ras-like protein 1 (P08647; by similarity); srp54, Signal recognition particle subunit SRP54 (P21565; physiological direction left-to-right; by similarity); arf1, ADP-ribosylation factor 1 (P36579; by similarity); msp1, Dynamin-like GTPase msp1, mitochondrial (P87320; curator inference; PMID:27664110); cdc42, Cell division control protein 42 homolog (Q01112; physiological direction left-to-right; by similarity); sar1, Small COPII coat GTPase sar1 (Q01475); tif213, Eukaryotic translation initiation factor 2 subunit gamma (Q09130; by similarity); dnm1, Dynamin-related protein dnm1 (Q09748); rho1, GTP-binding protein rho1 (Q09914; physiological direction left-to-right; by similarity); rho2, GTP-binding protein rho2 (Q10133; physiological direction left-to-right; by similarity); SPAC56F8.03, Eukaryotic translation initiation factor 5B (Q10251; by similarity); rho4, GTP-binding protein rho4 (Q874R1; physiological direction left-to-right; by similarity); rho5, GTP-binding protein rho5 (Q9HE04; physiological direction left-to-right; by similarity); fzo1, Transmembrane GTPase fzo1 (Q9USY7); gpn2, GPN-loop GTPase 2 (Q9UTL7; physiological direction left-to-right; by similarity); tuf1, Elongation factor Tu, mitochondrial (Q9Y700; physiological direction left-to-right; by similarity)
- Shewanella oneidensis (strain ATCC 700550 / JCM 31522 / CIP 106686 / LMG 19005 / NCIMB 14063 / MR-1): ycjX, Ras-like GTPase YcjX (Q8EG04; experimental; PMID:31202886); lepA, Elongation factor 4 (Q8EH83; by sequence model); tuf2, Elongation factor Tu 2 (Q8EK70; physiological direction left-to-right; by sequence model); tuf1, Elongation factor Tu 1 (Q8EK81; physiological direction left-to-right; by sequence model)
- Staphylococcus aureus (strain N315): lepA, Elongation factor 4 (P65272; by sequence model); tuf, Elongation factor Tu (P99152; physiological direction left-to-right; by sequence model); SA1684, Nucleoside triphosphate/diphosphate phosphatase (Q7A4T2; experimental; PMID:33955674)
- Thermochaetoides thermophila (strain DSM 1495 / CBS 144.50 / DAOM 24625 / IMI 039719) (Chaetomium thermophilum): CTHT_0029840, Eukaryotic translation initiation factor 5B (G0S8G9; experimental; PMID:25225612); MGM1, Dynamin-like GTPase MGM1, mitochondrial (G0SGC7; experimental; PMID:31292547)
- Vesicular stomatitis Indiana virus (strain San Juan) (VSIV): L, RNA-directed RNA polymerase L (P03523; experimental; PMID:19710136)
- Acaryochloris marina (strain MBIC 11017): lepA, Elongation factor 4 (B0C9R9; by sequence model); tuf, Elongation factor Tu (B0CCD0; physiological direction left-to-right; by sequence model)
- Acetivibrio thermocellus (strain ATCC 27405 / DSM 1237 / JCM 9322 / NBRC 103400 / NCIMB 10682 / NRRL B-4536 / VPI 7372) (Clostridium thermocellum): lepA, Elongation factor 4 (A3DF29; by sequence model); tuf, Elongation factor Tu (A3DJ00; physiological direction left-to-right; by sequence model)
- Acholeplasma laidlawii (strain PG-8A): tuf, Elongation factor Tu (A9NEN4; physiological direction left-to-right; by sequence model)
- Acidianus ambivalens (Desulfurolobus ambivalens): srp54, Signal recognition particle 54 kDa protein (P70722; by sequence model)
- Acidiphilium cryptum (strain JF-5): lepA, Elongation factor 4 (A5FY07; by sequence model); tuf, Elongation factor Tu (A5FZW7; physiological direction left-to-right; by sequence model)
- Acidithiobacillus ferrooxidans (strain ATCC 23270 / DSM 14882 / CIP 104768 / NCIMB 8455) (Ferrobacillus ferrooxidans (strain ATCC 23270)): lepA, Elongation factor 4 (B7J9J8; by sequence model)
- Acidithiobacillus ferrooxidans (strain ATCC 53993 / BNL-5-31) (Leptospirillum ferrooxidans (ATCC 53993)): lepA, Elongation factor 4 (B5EQB5; by sequence model)
- Acidobacterium capsulatum (strain ATCC 51196 / DSM 11244 / BCRC 80197 / JCM 7670 / NBRC 15755 / NCIMB 13165 / 161): lepA, Elongation factor 4 (C1F2I3; by sequence model)
- Acidothermus cellulolyticus (strain ATCC 43068 / DSM 8971 / 11B): tuf, Elongation factor Tu (A0LRL8; physiological direction left-to-right; by sequence model)
- Acidovorax ebreus (strain TPSY) (Diaphorobacter sp. (strain TPSY)): lepA, Elongation factor 4 (B9MDP9; by sequence model)
- Acidovorax sp. (strain JS42): tuf1, Elongation factor Tu 1 (A1W2Q5; physiological direction left-to-right; by sequence model); lepA, Elongation factor 4 (A1WAW8; by sequence model); tuf2, Elongation factor Tu 2 (A1WCN6; physiological direction left-to-right; by sequence model)
- Acinetobacter baumannii (strain AB0057): lepA, Elongation factor 4 (B7I580; by sequence model)
- Acinetobacter baumannii (strain AB307-0294): lepA, Elongation factor 4 (B7GYS7; by sequence model); tuf, Elongation factor Tu (B7H1K5; physiological direction left-to-right; by sequence model)
- Acinetobacter baumannii (strain ACICU): lepA, Elongation factor 4 (B2HWQ2; by sequence model)
- Acinetobacter baumannii (strain ATCC 17978 / DSM 105126 / CIP 53.77 / LMG 1025 / NCDC KC755 / 5377): tuf1, Elongation factor Tu (A3M1F6; physiological direction left-to-right; by sequence model); lepA, Elongation factor 4 (A3M7P5; by sequence model)
- Acinetobacter baumannii (strain AYE): lepA, Elongation factor 4 (B0VCT7; by sequence model)
- Acinetobacter baumannii (strain SDF): lepA, Elongation factor 4 (B0VTM2; by sequence model)
- Acinetobacter baylyi (strain ATCC 33305 / BD413 / ADP1): lepA, Elongation factor 4 (Q6F9B9; by sequence model); tuf1, Elongation factor Tu (Q6FF97; physiological direction left-to-right; by sequence model)
- Actinobacillus pleuropneumoniae serotype 3 (strain JL03): tuf1, Elongation factor Tu (B0BQZ3; physiological direction left-to-right; by sequence model)
- Actinobacillus pleuropneumoniae serotype 5b (strain L20): tuf1, Elongation factor Tu (A3N246; physiological direction left-to-right; by sequence model)
- Actinobacillus succinogenes (strain ATCC 55618 / DSM 22257 / CCUG 43843 / 130Z): tuf1, Elongation factor Tu (A6VKH7; physiological direction left-to-right; by sequence model); lepA, Elongation factor 4 (A6VLV6; by sequence model)
- Aedes aegypti (Yellowfever mosquito) (Culex aegypti): AAEL003926, Translation factor GUF1 homolog, mitochondrial (Q0IFX5; by sequence model); Cdc42, Cdc42 homolog (Q16YG0; physiological direction left-to-right; by similarity)
- Aeromonas hydrophila subsp. hydrophila (strain ATCC 7966 / DSM 30187 / BCRC 13018 / CCUG 14551 / JCM 1027 / KCTC 2358 / NCIMB 9240 / NCTC 8049): lepA, Elongation factor 4 (A0KGF0; by sequence model); tuf1, Elongation factor Tu (A0KQ95; physiological direction left-to-right; by sequence model)
- Aeromonas salmonicida (strain A449): tuf1, Elongation factor Tu (A4SHU2; physiological direction left-to-right; by sequence model); lepA, Elongation factor 4 (A4SRD4; by sequence model)
- Aeropyrum pernix (strain ATCC 700893 / DSM 11879 / JCM 9820 / NBRC 100138 / K1): eif2g, Translation initiation factor 2 subunit gamma (Q9Y9C1; by sequence model); tuf, Elongation factor 1-alpha (Q9YAV0; physiological direction left-to-right; by sequence model); srp54, Signal recognition particle 54 kDa protein (Q9YB62; by sequence model)
- Afipia carboxidovorans (strain ATCC 49405 / DSM 1227 / KCTC 32145 / OM5) (Oligotropha carboxidovorans): tuf, Elongation factor Tu (B6JET1; physiological direction left-to-right; by sequence model); lepA, Elongation factor 4 (B6JJT7; by sequence model)
- Agathobacter rectalis (strain ATCC 33656 / DSM 3377 / JCM 17463 / KCTC 5835 / VPI 0990) (Eubacterium rectale): lepA, Elongation factor 4 (C4Z9E3; by sequence model); tuf, Elongation factor Tu (C4ZB99; physiological direction left-to-right; by sequence model)
- Agrobacterium fabrum (strain C58 / ATCC 33970) (Agrobacterium tumefaciens (strain C58)): ftsY, Signal recognition particle receptor FtsY (A9CHH2; by sequence model); tufA, Elongation factor Tu (Q8UE16; physiological direction left-to-right; by sequence model); lepA, Elongation factor 4 (Q8UIQ2; by sequence model)
- Agrobacterium tumefaciens: tufA, Elongation factor Tu (P75022; physiological direction left-to-right; by sequence model)
- Ajellomyces capsulatus (Darling's disease fungus) (Histoplasma capsulatum): TUB1, Tubulin alpha chain (P53371; physiological direction left-to-right; by similarity)
- Ajellomyces capsulatus (strain G186AR / H82 / ATCC MYA-2454 / RMSCC 2432) (Darling's disease fungus) (Histoplasma capsulatum): GUF1, Translation factor GUF1, mitochondrial (C0NZL9; by sequence model)
- Ajellomyces capsulatus (strain H143) (Darling's disease fungus) (Histoplasma capsulatum): GUF1, Translation factor GUF1, mitochondrial (C6HPI9; by sequence model)
- Ajellomyces dermatitidis (strain ER-3 / ATCC MYA-2586) (Blastomyces dermatitidis): GUF1, Translation factor GUF1, mitochondrial (C5GRI9; by sequence model)
- Akkermansia muciniphila (strain ATCC BAA-835 / DSM 22959 / JCM 33894 / BCRC 81048 / CCUG 64013 / CIP 107961 / Muc): tuf, Elongation factor Tu (B2UQY9; physiological direction left-to-right; by sequence model)
- Albidiferax ferrireducens (strain ATCC BAA-621 / DSM 15236 / T118) (Rhodoferax ferrireducens): tuf2, Elongation factor Tu 2 (Q21RV6; physiological direction left-to-right; by sequence model); tuf1, Elongation factor Tu 1 (Q21SF0; physiological direction left-to-right; by sequence model); lepA, Elongation factor 4 (Q21XN4; by sequence model)
- Alcanivorax borkumensis (strain ATCC 700651 / DSM 11573 / NCIMB 13689 / SK2): lepA, Elongation factor 4 (Q0VP16; by sequence model); tuf1, Elongation factor Tu (Q0VSL7; physiological direction left-to-right; by sequence model)
- Aliarcobacter butzleri (strain RM4018) (Arcobacter butzleri): tuf, Elongation factor Tu (A8EW02; physiological direction left-to-right; by sequence model)
- Aliivibrio fischeri (strain ATCC 700601 / ES114) (Vibrio fischeri): lepA, Elongation factor 4 (Q5E312; by sequence model)
- Aliivibrio fischeri (strain MJ11) (Vibrio fischeri): lepA, Elongation factor 4 (B5FAH2; by sequence model)
- Aliivibrio salmonicida (strain LFI1238) (Vibrio salmonicida (strain LFI1238)): lepA, Elongation factor 4 (B6EKN1; by sequence model)
- Alkalilimnicola ehrlichii (strain ATCC BAA-1101 / DSM 17681 / MLHE-1): lepA, Elongation factor 4 (Q0A8Z4; by sequence model); tuf1, Elongation factor Tu (Q0ABH7; physiological direction left-to-right; by sequence model)
- Alkaliphilus metalliredigens (strain QYMF): lepA, Elongation factor 4 (A6TSM4; by sequence model); tuf1, Elongation factor Tu 1 (A6TWI4; physiological direction left-to-right; by sequence model); tuf2, Elongation factor Tu 2 (A6TWJ8; physiological direction left-to-right; by sequence model)
- Alkaliphilus oremlandii (strain OhILAs) (Clostridium oremlandii (strain OhILAs)): lepA, Elongation factor 4 (A8MFA6; by sequence model); tuf1, Elongation factor Tu (A8MLC4; physiological direction left-to-right; by sequence model)
- Allostigmatella aurantiaca (Stigmatella aurantiaca): tuf, Elongation factor Tu (P42479; physiological direction left-to-right; by sequence model)
- Alteromonas mediterranea (strain DSM 17117 / CIP 110805 / LMG 28347 / Deep ecotype): lepA, Elongation factor 4 (B4RVA8; by sequence model); tuf, Elongation factor Tu (B4RYQ8; physiological direction left-to-right; by sequence model)
- Amoebophilus asiaticus (strain 5a2): lepA, Elongation factor 4 (B3ESU2; by sequence model); tuf, Elongation factor Tu (B3ETZ7; physiological direction left-to-right; by sequence model)
- Anaeromyxobacter dehalogenans (strain 2CP-C): tuf1, Elongation factor Tu (Q2II78; physiological direction left-to-right; by sequence model); lepA, Elongation factor 4 (Q2IIA6; by sequence model)
- Anaeromyxobacter dehalogenans (strain ATCC BAA-258 / DSM 21875 / 2CP-1): lepA, Elongation factor 4 (B8JAF3; by sequence model)
- Anaeromyxobacter sp. (strain Fw109-5): tuf1, Elongation factor Tu (A7HBL7; physiological direction left-to-right; by sequence model); lepA, Elongation factor 4 (A7HCF3; by sequence model)
- Anaeromyxobacter sp. (strain K): lepA, Elongation factor 4 (B4UDQ7; by sequence model)
- Anaplasma marginale (strain Florida): lepA, Elongation factor 4 (B9KIE5; by sequence model)
- Anaplasma marginale (strain St. Maries): lepA, Elongation factor 4 (Q5PAX8; by sequence model); tuf1, Elongation factor Tu (Q5PBH1; physiological direction left-to-right; by sequence model)
- Anaplasma phagocytophilum (strain HZ): tuf1, Elongation factor Tu (Q2GJ61; physiological direction left-to-right; by sequence model); lepA, Elongation factor 4 (Q2GJV7; by sequence model)
- Anemia phyllitidis (Fern) (Osmunda phyllitidis): TUBA1, Tubulin alpha-1 chain (P33623; physiological direction left-to-right; by similarity); TUBA2, Tubulin alpha-2 chain (P33624; physiological direction left-to-right; by similarity)
- Anopheles gambiae (African malaria mosquito): Cdc42, Cdc42 homolog (Q17031; physiological direction left-to-right; by similarity)
- Anoxybacillus flavithermus (strain DSM 21510 / WK1): tuf, Elongation factor Tu (B7GJ65; physiological direction left-to-right; by sequence model); lepA, Elongation factor 4 (B7GKC4; by sequence model)
- Aplysia californica (California sea hare): RHO, Ras-like GTP-binding protein RHO (P01122; physiological direction left-to-right; by similarity); Tubulin alpha-1 chain (Q8T6A5; physiological direction left-to-right; by similarity)
- Apostichopus japonicus (Japanese spiky sea cucumber) (Stichopus japonicus): RAC1, Ras-related protein Rac1 (A0A286QZ36; physiological direction left-to-right; by similarity)
- Apple proliferation phytoplasma: tuf, Elongation factor Tu (Q9ZEU3; physiological direction left-to-right; by sequence model)
- Aquifex aeolicus (strain VF5): tufA, Elongation factor Tu (O66429; physiological direction left-to-right; by sequence model); ftsY, Signal recognition particle receptor FtsY (O67066; by sequence model); ffh, Signal recognition particle protein (O67615; by sequence model); lepA, Elongation factor 4 (O67618; by sequence model)
- Aquifex pyrophilus: tuf, Elongation factor Tu (O50293; physiological direction left-to-right; by sequence model)
- Archaeoglobus fulgidus (strain ATCC 49558 / DSM 4304 / JCM 9628 / NBRC 100126 / VC-16): tuf, Elongation factor 1-alpha (O29325; physiological direction left-to-right; by sequence model); srp54, Signal recognition particle 54 kDa protein (O29633; by sequence model); eif2g, Translation initiation factor 2 subunit gamma (O29663; by sequence model)
- Aromatoleum aromaticum (strain DSM 19018 / LMG 30748 / EbN1) (Azoarcus sp. (strain EbN1)): lepA, Elongation factor 4 (Q5P089; by sequence model); tuf1, Elongation factor Tu (Q5P334; physiological direction left-to-right; by sequence model)
- Artemia salina (Brine shrimp): Ras-like protein (P18262; by similarity)
- Arthrobacter sp. (strain FB24): lepA, Elongation factor 4 (A0JX50; by sequence model); tuf, Elongation factor Tu (A0JZ88; physiological direction left-to-right; by sequence model)
- Arthroderma otae (strain ATCC MYA-4605 / CBS 113480) (Microsporum canis): GUF1, Translation factor GUF1, mitochondrial (C5FMX6; by sequence model)
- Aspergillus clavatus (strain ATCC 1007 / CBS 513.65 / DSM 816 / NCTC 3887 / NRRL 1 / QM 1276 / 107): guf1, Translation factor guf1, mitochondrial (A1CLD7; by sequence model); sar1, Small COPII coat GTPase sar1 (A1CRG9)
- Aspergillus fischeri (strain ATCC 1020 / DSM 3700 / CBS 544.65 / FGSC A1164 / JCM 1740 / NRRL 181 / WB 181) (Neosartorya fischeri): sar1, Small COPII coat GTPase sar1 (A1D4D1); guf1, Translation factor guf1, mitochondrial (A1D5Z0; by sequence model)
- Aspergillus fumigatus (strain ATCC MYA-4609 / CBS 101355 / FGSC A1100 / Af293) (Neosartorya fumigata): rhbA, Small monomeric GTPase RhbA (E9R5S0; physiological direction left-to-right; by similarity); sar1, Small COPII coat GTPase sar1 (Q4WJS7); AFUA_1G10640, GPN-loop GTPase 3 (Q4WT40; physiological direction left-to-right; by similarity); guf1, Translation factor guf1, mitochondrial (Q4WYV0; by sequence model); rasB, Ras-like protein B (Q4X241; by similarity)
- Aspergillus fumigatus (strain CBS 144.89 / FGSC A1163 / CEA10) (Neosartorya fumigata): guf1, Translation factor guf1, mitochondrial (B0XZZ2; by sequence model)
- Aspergillus nidulans (strain FGSC A4 / ATCC 38163 / CBS 112.46 / NRRL 194 / M139) (Emericella nidulans): guf1, Translation factor guf1, mitochondrial (C8VPJ1; by sequence model); tubA, Tubulin alpha-1 chain (P24633; physiological direction left-to-right; by similarity); tubB, Tubulin alpha-2 chain (P24634; physiological direction left-to-right; by similarity); rasA, Ras-like protein (Q12526; by similarity); sar1, Small COPII coat GTPase sar1 (Q5BGB9); rhoC, GTP-binding protein rhoC (Q96WY0; physiological direction left-to-right; by similarity); rhoA, GTP-binding protein rhoA (Q9C3Y4; physiological direction left-to-right; by similarity)
- Aspergillus niger: sar1, Small COPII coat GTPase SAR1 (P0C950); srpA, Signal recognition particle subunit SRP54 (Q00179; physiological direction left-to-right; by similarity)
- Aspergillus niger (strain ATCC MYA-4892 / CBS 513.88 / FGSC A1513): guf1, Translation factor guf1, mitochondrial (A2QU25; by sequence model); sar1, Small COPII coat GTPase SAR1 (P0C951)
- Aspergillus oryzae (strain ATCC 42149 / RIB 40) (Yellow koji mold): guf1, Translation factor guf1, mitochondrial (Q2U3T4; by sequence model); sar1, Small COPII coat GTPase sar1 (Q877B9)
- Aspergillus terreus (strain NIH 2624 / FGSC A1156): guf1, Translation factor guf1, mitochondrial (Q0CS42; by sequence model); sar1, Small COPII coat GTPase sar1 (Q0CUN7)
- Aster yellows witches'-broom phytoplasma (strain AYWB): tuf, Elongation factor Tu (Q2NJ20; physiological direction left-to-right; by sequence model); lepA, Elongation factor 4 (Q2NJE6; by sequence model)
- Australian bat lyssavirus (isolate Bat/AUS/1996) (ABLV): L, Large structural protein (Q9QSP0; by similarity)
- Australian bat lyssavirus (isolate Human/AUS/1998) (ABLV): L, Large structural protein (Q8JTG9; by similarity)
- Avena sativa (Oat): TUBA, Tubulin alpha chain (Q38771; physiological direction left-to-right; by similarity)
- Avian metapneumovirus (isolate Canada goose/Minnesota/15a/2001) (AMPV): L, RNA-directed RNA polymerase L (Q2Y2L8; by similarity)
- Azoarcus olearius: lepA, Elongation factor 4 (A1K601; by sequence model); tuf1, Elongation factor Tu (A1KB29; physiological direction left-to-right; by sequence model)
- Azobacteroides pseudotrichonymphae genomovar. CFP2: tuf, Elongation factor Tu (B6YQ04; physiological direction left-to-right; by sequence model)
- Azorhizobium caulinodans (strain ATCC 43989 / DSM 5975 / JCM 20966 / LMG 6465 / NBRC 14845 / NCIMB 13405 / ORS 571): tuf1, Elongation factor Tu (A8HTW6; physiological direction left-to-right; by sequence model)
- Azotobacter vinelandii (strain DJ / ATCC BAA-1303): lepA, Elongation factor 4 (C1DQS0; by sequence model)
- Babesia bovis: BBOV_III011750, Translation factor GUF1 homolog, mitochondrial (A7AQ93; by sequence model)
- Bacillus anthracis (strain A0248): lepA, Elongation factor 4 (C3P8M5; by sequence model); tuf, Elongation factor Tu (C3P9Q3; physiological direction left-to-right; by sequence model)
- Bacillus anthracis (strain CDC 684 / NRRL 3495): lepA, Elongation factor 4 (C3L5S2; by sequence model); tuf, Elongation factor Tu (C3LJ80; physiological direction left-to-right; by sequence model)
- Bacillus cereus: tubZ, Tubulin-like protein TubZ (Q4MKK8; by similarity)
- Bacillus cereus (strain 03BB102): lepA, Elongation factor 4 (C1ESL3; by sequence model); tuf, Elongation factor Tu (C1ET37; physiological direction left-to-right; by sequence model)
- Bacillus cereus (strain AH187): lepA, Elongation factor 4 (B7HPL8; by sequence model); tuf, Elongation factor Tu (B7HQU2; physiological direction left-to-right; by sequence model)
- Bacillus cereus (strain AH820): tuf, Elongation factor Tu (B7JKB7; physiological direction left-to-right; by sequence model); lepA, Elongation factor 4 (B7JNV1; by sequence model)
- Bacillus cereus (strain ATCC 14579 / DSM 31 / CCUG 7414 / JCM 2152 / NBRC 15305 / NCIMB 9373 / NCTC 2599 / NRRL B-3711): tuf, Elongation factor Tu (Q814C4; physiological direction left-to-right; by sequence model); lepA, Elongation factor 4 (Q818E4; by sequence model)
- Bacillus cereus (strain B4264): lepA, Elongation factor 4 (B7HCU5; by sequence model); tuf, Elongation factor Tu (B7HJ46; physiological direction left-to-right; by sequence model)
- Bacillus cereus (strain G9842): tuf, Elongation factor Tu (B7IT17; physiological direction left-to-right; by sequence model); lepA, Elongation factor 4 (B7IYH2; by sequence model)
- Bacillus cereus (strain Q1): lepA, Elongation factor 4 (B9IY86; by sequence model); tuf, Elongation factor Tu (B9IZJ2; physiological direction left-to-right; by sequence model)
- Bacillus cereus (strain ZK / E33L): lepA, Elongation factor 4 (Q634M2; by sequence model); tuf, Elongation factor Tu (Q63H92; physiological direction left-to-right; by sequence model)
- Bacillus cytotoxicus (strain DSM 22905 / CIP 110041 / 391-98 / NVH 391-98): tuf, Elongation factor Tu (A7GK18; physiological direction left-to-right; by sequence model); lepA, Elongation factor 4 (A7GT14; by sequence model)
- Bacillus licheniformis (strain ATCC 14580 / DSM 13 / JCM 2505 / CCUG 7422 / NBRC 12200 / NCIMB 9375 / NCTC 10341 / NRRL NRS-1264 / Gibson 46): lepA, Elongation factor 4 (Q65H50; by sequence model); tuf, Elongation factor Tu (Q65PA9; physiological direction left-to-right; by sequence model)
- Bacillus mycoides (strain KBAB4) (Bacillus weihenstephanensis): lepA, Elongation factor 4 (A9VHU6; by sequence model); tuf, Elongation factor Tu (A9VP75; physiological direction left-to-right; by sequence model)
- Bacillus pumilus (strain SAFR-032): tuf, Elongation factor Tu (A8F982; physiological direction left-to-right; by sequence model); lepA, Elongation factor 4 (A8FFD6; by sequence model)
- Bacillus thuringiensis (strain Al Hakam): tuf, Elongation factor Tu (A0R8H8; physiological direction left-to-right; by sequence model); lepA, Elongation factor 4 (A0RIT7; by sequence model)
- Bacillus thuringiensis subsp. konkukian (strain 97-27): lepA, Elongation factor 4 (Q6HDK2; by sequence model); tuf, Elongation factor Tu (Q6HPR0; physiological direction left-to-right; by sequence model)
- Bacillus velezensis (strain DSM 23117 / BGSC 10A6 / LMG 26770 / FZB42) (Bacillus amyloliquefaciens subsp. plantarum): tuf, Elongation factor Tu (A7Z0N5; physiological direction left-to-right; by sequence model); lepA, Elongation factor 4 (A7Z6W5; by sequence model)
- Bacteroides fragilis (strain ATCC 25285 / DSM 2151 / CCUG 4856 / JCM 11019 / LMG 10263 / NCTC 9343 / Onslow / VPI 2553 / EN-2): tuf, Elongation factor Tu (Q5L890; physiological direction left-to-right; by sequence model); lepA, Elongation factor 4 (Q5LC85; by sequence model)
- Bacteroides fragilis (strain YCH46): tuf, Elongation factor Tu (P33165; physiological direction left-to-right; by sequence model); lepA, Elongation factor 4 (Q64T74; by sequence model)
- Bacteroides thetaiotaomicron (strain ATCC 29148 / DSM 2079 / JCM 5827 / CCUG 10774 / NCTC 10582 / VPI-5482 / E50): tuf, Elongation factor Tu (Q8A463; physiological direction left-to-right; by sequence model); lepA, Elongation factor 4 (Q8AA33; by sequence model)
- Badhamia polycephala (Many-headed slime mold) (Physarum polycephalum): ALTBN, Tubulin alpha-1B chain (P04105; physiological direction left-to-right; by similarity); ALTBE, Tubulin alpha-2B chain (P11480; physiological direction left-to-right; by similarity); RAS-2, Ras-like protein 2 (P34726; by similarity); RAS1, Ras-like protein 1 (P34729; by similarity); ALTA, Tubulin alpha-1A chain (P50258; physiological direction left-to-right; by similarity); RAP1, Ras-related protein Rap-1 (Q94694; by similarity)
- Bartonella bacilliformis (strain ATCC 35685 / KC583 / Herrer 020/F12,63): tuf1, Elongation factor Tu 1 (A1USC1; physiological direction left-to-right; by sequence model); tuf2, Elongation factor Tu 2 (A1USL2; physiological direction left-to-right; by sequence model)
- Bartonella henselae (strain ATCC 49882 / DSM 28221 / CCUG 30454 / Houston 1) (Rochalimaea henselae): lepA, Elongation factor 4 (Q6G550; by sequence model); tuf1, Elongation factor Tu (Q8KHX9; physiological direction left-to-right; by sequence model)
- Bartonella quintana (strain Toulouse) (Rochalimaea quintana): tuf1, Elongation factor Tu 1 (Q6FZC0; physiological direction left-to-right; by sequence model); tuf2, Elongation factor Tu 2 (Q6FZL2; physiological direction left-to-right; by sequence model); lepA, Elongation factor 4 (Q6G1F5; by sequence model)
- Bartonella tribocorum (strain DSM 28219 / CCUG 45778 / CIP 105476 / IBS 506): tuf1, Elongation factor Tu (A9ISD9; physiological direction left-to-right; by sequence model)
- Baumannia cicadellinicola subsp. Homalodisca coagulata: tuf, Elongation factor Tu (Q1LSY4; physiological direction left-to-right; by sequence model); lepA, Elongation factor 4 (Q1LTI1; by sequence model)
- Bdellovibrio bacteriovorus (strain ATCC 15356 / DSM 50701 / NCIMB 9529 / HD100): lepA, Elongation factor 4 (P60930; by sequence model); tuf, Elongation factor Tu (Q6MJ00; physiological direction left-to-right; by sequence model)
- Beta vulgaris (Sugar beet): Elongation factor 2 (O23755; physiological direction left-to-right; by similarity); RHO1, Rac-like GTP-binding protein RHO1 (Q39435; physiological direction left-to-right; by similarity)
- Beutenbergia cavernae (strain ATCC BAA-8 / DSM 12333 / CCUG 43141 / JCM 11478 / NBRC 16432 / NCIMB 13614 / HKI 0122): tuf, Elongation factor Tu (C5C0J3; physiological direction left-to-right; by sequence model)
- Bifidobacterium adolescentis (strain ATCC 15703 / DSM 20083 / NCTC 11814 / E194a): tuf, Elongation factor Tu (A1A0T1; physiological direction left-to-right; by sequence model)
- Bifidobacterium animalis subsp. lactis (strain AD011): tuf, Elongation factor Tu (B8DTV7; physiological direction left-to-right; by sequence model); lepA, Elongation factor 4 (B8DUL6; by sequence model)
- Bifidobacterium longum (strain DJO10A): lepA, Elongation factor 4 (B3DSA9; by sequence model); tuf, Elongation factor Tu (B3DT29; physiological direction left-to-right; by sequence model)
- Bifidobacterium longum (strain NCC 2705): tuf, Elongation factor Tu (Q8G5B7; physiological direction left-to-right; by sequence model); lepA, Elongation factor 4 (Q8G603; by sequence model); ftsY, Signal recognition particle receptor FtsY (Q8G736; by sequence model)
- Bifidobacterium longum subsp. infantis (strain ATCC 15697 / DSM 20088 / JCM 1222 / NCTC 11817 / S12): lepA, Elongation factor 4 (B7GRY7; by sequence model); tuf, Elongation factor Tu (B7GU46; physiological direction left-to-right; by sequence model)
- Bigelowiella natans (Pedinomonas minutissima) (Chlorarachnion sp. (strain CCMP621)): tufA, Elongation factor Tu, chloroplastic (Q06J54; physiological direction left-to-right; by sequence model)
- Blastocystis hominis: Elongation factor 2 (Q17152; physiological direction left-to-right; by similarity)
- Blastomyces gilchristii (strain SLH14081) (Blastomyces dermatitidis): GUF1, Translation factor GUF1, mitochondrial (C5JRK2; by sequence model)
- Blepharisma japonicum: Tubulin alpha chain (Q08628; physiological direction left-to-right; by similarity)
- Blochmanniella floridana: tuf, Elongation factor Tu (Q7VRP0; physiological direction left-to-right; by sequence model); lepA, Elongation factor 4 (Q7VRQ8; by sequence model)
- Blochmanniella pennsylvanica (strain BPEN): tuf, Elongation factor Tu (Q492B2; physiological direction left-to-right; by sequence model); lepA, Elongation factor 4 (Q492C9; by sequence model)
- Bombyx mori (Silk moth): Tubulin alpha chain (P52273; physiological direction left-to-right; by similarity); tef2, Translation elongation factor 2 (Q1HPK6; physiological direction left-to-right; by similarity)
- Bordetella avium (strain 197N): lepA, Elongation factor 4 (Q2KWY3; by sequence model); tuf1, Elongation factor Tu (Q2L2G6; physiological direction left-to-right; by sequence model)
- Bordetella bronchiseptica (strain ATCC BAA-588 / NCTC 13252 / RB50) (Alcaligenes bronchisepticus): tuf1, Elongation factor Tu (Q79G84; physiological direction left-to-right; by sequence model); lepA, Elongation factor 4 (Q7WD30; by sequence model)
- Bordetella parapertussis (strain 12822 / ATCC BAA-587 / NCTC 13253): tuf1, Elongation factor Tu (Q79GC6; physiological direction left-to-right; by sequence model); lepA, Elongation factor 4 (Q7W5J4; by sequence model)
- Bordetella pertussis (strain Tohama I / ATCC BAA-589 / NCTC 13251): lepA, Elongation factor 4 (P56865; by sequence model); tuf1, Elongation factor Tu (Q7TT91; physiological direction left-to-right; by sequence model)
- Bordetella petrii (strain ATCC BAA-461 / DSM 12804 / CCUG 43448 / CIP 107267 / Se-1111R): lepA, Elongation factor 4 (A9III9; by sequence model)
- Borrelia duttonii (strain Ly): tuf, Elongation factor Tu (B5RM34; physiological direction left-to-right; by sequence model)
- Borrelia garinii subsp. bavariensis (strain ATCC BAA-2496 / DSM 23469 / PBi) (Borreliella bavariensis): tuf, Elongation factor Tu (Q661E5; physiological direction left-to-right; by sequence model); lepA, Elongation factor 4 (Q662S4; by sequence model)
- Borrelia hermsii (strain HS1 / DAH): tuf, Elongation factor Tu (B2S0H9; physiological direction left-to-right; by sequence model)
- Borrelia recurrentis (strain A1): tuf, Elongation factor Tu (B5RPI0; physiological direction left-to-right; by sequence model)
- Borrelia turicatae (strain 91E135): tuf, Elongation factor Tu (A1QZR2; physiological direction left-to-right; by sequence model)
- Borreliella afzelii (strain PKo) (Borrelia afzelii): tuf, Elongation factor Tu (Q0SN31; physiological direction left-to-right; by sequence model); lepA, Elongation factor 4 (Q0SP76; by sequence model)
- Borreliella burgdorferi (strain ATCC 35210 / DSM 4680 / CIP 102532 / B31) (Borrelia burgdorferi): lepA, Elongation factor 4 (O51115; by sequence model); tuf, Elongation factor Tu (P50062; physiological direction left-to-right; by sequence model)
- Borreliella burgdorferi (strain ZS7) (Borrelia burgdorferi): tuf, Elongation factor Tu (B7J241; physiological direction left-to-right; by sequence model)
- Botrytis cinerea (Noble rot fungus) (Botryotinia fuckeliana): ras1, Ras-like protein (P87018; by similarity)
- Bovine ephemeral fever virus (strain BB7721) (BEFV): L, RNA-directed RNA polymerase L (Q9E784; by similarity)
- Bovine respiratory syncytial virus (strain A51908) (BRS): L, RNA-directed RNA polymerase L (O91940; by similarity)
- Brachyspira hyodysenteriae (Treponema hyodysenteriae): tuf, Elongation factor Tu (P52854; physiological direction left-to-right; by sequence model)
- Brachyspira hyodysenteriae (strain ATCC 49526 / WA1): tuf, Elongation factor Tu (C0QVZ4; physiological direction left-to-right; by sequence model)
- Bradyrhizobium diazoefficiens (strain JCM 10833 / BCRC 13528 / IAM 13628 / NBRC 14792 / USDA 110): lepA, Elongation factor 4 (Q89BJ8; by sequence model); tuf, Elongation factor Tu (Q89J82; physiological direction left-to-right; by sequence model)
- Bradyrhizobium sp. (strain BTAi1 / ATCC BAA-1182): tuf, Elongation factor Tu (A5ELM9; physiological direction left-to-right; by sequence model)
- Bradyrhizobium sp. (strain ORS 278): tuf, Elongation factor Tu (A4YSJ0; physiological direction left-to-right; by sequence model)
- Brassica campestris (Field mustard): SAR1A, Small COPII coat GTPase SAR1A (O04266; physiological direction left-to-right; by similarity); SAR1B, Small COPII coat GTPase SAR1B (O04267; physiological direction left-to-right; by similarity)
- Brassica rapa subsp. pekinensis (Chinese cabbage) (Brassica pekinensis): ARF1, ADP-ribosylation factor 1 (Q96361; by similarity)
- Brevibacillus brevis (strain 47 / JCM 6285 / NBRC 100599): tuf, Elongation factor Tu (C0ZIH6; physiological direction left-to-right; by sequence model)
- Brevibacterium linens: tuf, Elongation factor Tu (P42471; physiological direction left-to-right; by sequence model)
- Brucella abortus (strain 2308): lepA, Elongation factor 4 (Q2YJP8; by sequence model); tuf1, Elongation factor Tu (Q2YM08; physiological direction left-to-right; by sequence model)
- Brucella abortus (strain S19): lepA, Elongation factor 4 (B2SC25; by sequence model)
- Brucella abortus biovar 1 (strain 9-941): lepA, Elongation factor 4 (Q576S5; by sequence model)
- Brucella anthropi (strain ATCC 49188 / DSM 6882 / CCUG 24695 / JCM 21032 / LMG 3331 / NBRC 15819 / NCTC 12168 / Alc 37) (Ochrobactrum anthropi): lepA, Elongation factor 4 (A6WYK4; by sequence model); tuf1, Elongation factor Tu (A6X0A2; physiological direction left-to-right; by sequence model)
- Brucella canis (strain ATCC 23365 / NCTC 10854 / RM-666): tuf1, Elongation factor Tu (A9M5Q2; physiological direction left-to-right; by sequence model); lepA, Elongation factor 4 (A9MCW5; by sequence model)
- Brucella melitensis biotype 1 (strain ATCC 23456 / CCUG 17765 / NCTC 10094 / 16M): tufA, Elongation factor Tu (P64024; physiological direction left-to-right; by sequence model); lepA, Elongation factor 4 (Q8YDB8; by sequence model)
- Brucella melitensis biotype 2 (strain ATCC 23457): lepA, Elongation factor 4 (C0RMH8; by sequence model)
- Brucella ovis (strain ATCC 25840 / 63/290 / NCTC 10512): tuf1, Elongation factor Tu (A5VR08; physiological direction left-to-right; by sequence model); lepA, Elongation factor 4 (A5VVU4; by sequence model)
- Brucella suis (strain ATCC 23445 / NCTC 10510): lepA, Elongation factor 4 (A9WW49; by sequence model); tuf1, Elongation factor Tu (B0CH34; physiological direction left-to-right; by sequence model)
- Brucella suis biovar 1 (strain 1330): tufA, Elongation factor Tu (P64025; physiological direction left-to-right; by sequence model); lepA, Elongation factor 4 (Q8FV17; by sequence model)
- Brugia malayi (Filarial nematode worm): Bm1_49530, Translation factor GUF1 homolog, mitochondrial (A8QCE7; by sequence model)
- Bryopsis plumosa (Green alga) (Ulva plumosa): tufA, Elongation factor Tu, chloroplastic (P50374; physiological direction left-to-right; by sequence model)
